Aminoacyl-tRNA biosynthesis in an organism that the file does not name
Subsystem of OptFlux repository model iCyn731, a genome-scale metabolic model of an organism that the file does not name. It holds 19 reactions and 23 genes.
The model file names no subsystems; reactions are grouped by the subsystem or pathway that their identifiers have in BiGG, VMH, KEGG or MetaCyc, so a group may be only a fragment of its pathway.

reaction | equation | compartment | EC | gene rule | PMID
L-Alanine:tRNA(Ala) ligase (AMP-forming) | L-Alanine + ATP + tRNA(Ala) -> PPi + AMP + L-Alanyl-tRNA | cytosol | 6.1.1.7 | Cyan7425_0658 | -
L-Asparagine:tRNA(Asn) ligase (AMP-forming) | ATP + L-Asparagine + tRNA(Asn) -> PPi + AMP + Asn-tRNA(Asn) | cytosol | 6.1.1.22 | Cyan7425_3921 | -
Asp-tRNA(Asn):L-glutamine amido-ligase (ADP-forming) | L-Glutamate + H+ + ADP + Phosphate + Asn-tRNA(Asn) <-> H2O + ATP + L-Glutamine + Asp-tRNA(Asn) | cytosol | 6.3.5.6 | (Cyan7425_0551) and (Cyan7425_1438) and (Cyan7425_2535) | -
L-Aspartate:tRNA(Asp) ligase (AMP-forming) | L-Aspartate + ATP + tRNA(Asp) -> PPi + AMP + L-Aspartyl-tRNA(Asp) | cytosol | 6.1.1.12 | Cyan7425_0961 | -
L-Arginine:tRNA(Arg) ligase (AMP-forming) | ATP + L-Arginine + tRNA(Arg) -> PPi + AMP + L-Arginyl-tRNA | cytosol | 6.1.1.19 | Cyan7425_3671 | -
L-Proline:tRNA(Pro) ligase (AMP-forming) | ATP + L-Proline + tRNA(Pro) -> PPi + AMP + L-Prolyl-tRNA(Pro) | cytosol | 6.1.1.15 | Cyan7425_1354 | -
L-Cysteine:tRNA(Cys) ligase (AMP-forming) | ATP + L-Cysteine + tRNA(Cys) -> PPi + AMP + L-Cysteinyl-tRNA(Cys) | cytosol | 6.1.1.16 | Cyan7425_5208 | -
L-Methionine:tRNAMet ligase (AMP-forming) | ATP + L-Methionine + tRNA(Met) -> PPi + AMP + L-Methionyl-tRNA | cytosol | 6.1.1.10 | Cyan7425_3334 | -
L-Glutamate:tRNA(Gln) ligase (AMP-forming) | L-Glutamate + ATP + tRNA(Gln) -> PPi + AMP + Glu-tRNA(Gln) | cytosol | 6.1.1.17 | Cyan7425_3196 | -
Glycine:tRNA(Gly) ligase (AMP-forming) | ATP + Glycine + tRNA(Gly) -> PPi + AMP + Glycyl-tRNA(Gly) | cytosol | 6.1.1.14 | Cyan7425_2056 and Cyan7425_4587 | -
L-Serine:tRNA(Ser) ligase (AMP-forming) | ATP + L-Serine + tRNA(Ser) -> PPi + AMP + L-Seryl-tRNA(Ser) | cytosol | 6.1.1.11 | Cyan7425_4645 | -
L-Threonine:tRNA(Thr) ligase (AMP-forming) | ATP + L-Threonine + tRNA(Thr) -> PPi + AMP + L-Threonyl-tRNA(Thr) | cytosol | 6.1.1.3 | Cyan7425_0387 | -
L-Histidine:tRNA(His) ligase (AMP-forming) | H+ + ATP + L-Histidine + tRNA(His) -> PPi + AMP + L-Histidyl-tRNA(His) | cytosol | 6.1.1.21 | Cyan7425_1257 | -
L-Tyrosine:tRNA(Tyr) ligase (AMP-forming) | ATP + L-Tyrosine + tRNA(Tyr) -> PPi + AMP + L-Tyrosyl-tRNA(Tyr) | cytosol | 6.1.1.1 | Cyan7425_0857 | -
L-Phenylalanine:tRNA(Ala) ligase (AMP-forming) | H+ + ATP + L-Phenylalanine + tRNA(Phe) -> PPi + AMP + L-Phenylalanyl-tRNA(Phe) | cytosol | 6.1.1.20 | Cyan7425_3303 and Cyan7425_0396 | -
L-Tryptophan -tRNA(Trp) ligase (AMP-forming) | ATP + L-Tryptophan + tRNA(Trp) -> PPi + AMP + L-Tryptophanyl-tRNA(Trp) | cytosol | 6.1.1.2 | Cyan7425_4238 | -
L-Isoleucine:tRNA(Ile) ligase (AMP-forming) | ATP + L-Isoleucine + tRNA(Ile) -> PPi + AMP + L-Isoleucyl-tRNA(Ile) | cytosol | 6.1.1.5 | Cyan7425_3114 | -
L-Leucine:tRNA(Leu) ligase (AMP-forming) | ATP + L-Leucine + tRNA(Leu) -> PPi + AMP + L-Leucyl-tRNA | cytosol | 6.1.1.4 | Cyan7425_3031 | -
L-Valine:tRNAVal ligase (AMP-forming) | ATP + L-Valine + tRNA(Val) -> PPi + AMP + L-Valyl-tRNA(Val) | cytosol | 6.1.1.9 | Cyan7425_1070 | -